Source: MetaCyc pathway diagram

Processes:
1. a 4-deoxy-α-L-erythro-hex-4-enopyranuronoside => 4-deoxy-L-erythro-hex-4-enopyranuronate
   catalysed by: Oal
2. 4-deoxy-L-erythro-hex-4-enopyranuronate => (4S,5S)-4,5-dihydroxy-2,6-dioxohexanoate
3. NADPH + (4S,5S)-4,5-dihydroxy-2,6-dioxohexanoate + H+ => 2-dehydro-3-deoxy-D-gluconate + NADP+
4. ATP + 2-dehydro-3-deoxy-D-gluconate => KDGP + H+ + ADP
   catalysed by: KdgK
5. alginate => 4-deoxy-α-L-erythro-hex-4-enopyranuronate-α-L-guluronate
   catalysed by: alginate lyase II
6. alginate => 4-deoxy-α-L-erythro-hex-4-enopyranuronate-β-D-mannuronate
   catalysed by: AlgL; alginate lyase III; alginate lyase

This is the pathway alginate degradation

Identifier: PWY-6986
